Organism: Homo sapiens
Source: PhosphoSitePlus regulatory sites

Modified sites with a known effect (3):
- K68 ubiquitylation: FQNQTHAkRAYRELV | domain Pkinase | function: activity, inhibited; phosphorylation | process: transcription, inhibited | protein binding: MKK7 (disrupted) | note: phosphorylation inhibited | PMID 28753655
- T183 phosphorylation: AGTSFMMtPYVVTRY | domain Pkinase | function: enzymatic activity, induced | process: cell cycle regulation; carcinogenesis, induced; apoptosis, altered; carcinogenesis, inhibited; apoptosis, induced; cell motility, inhibited; transcription, induced; transcription, altered; signaling pathway regulation; cell differentiation, induced; cell growth, induced; apoptosis, inhibited; cell adhesion, altered | PMID 10867021; 12368275; 15944157; 17210579; 19136702; 28068431; 31575661; 33303976; 33573023; 34034759; 34048499; 35154579; 35790913; 35843311; 36289618; 36408842; 37298039; 38383842; 8137421; 9312068
- Y185 phosphorylation: TSFMMTPyVVTRYYR | domain Pkinase | function: phosphorylation; enzymatic activity, induced | process: cell cycle regulation; carcinogenesis, induced; apoptosis, altered; carcinogenesis, inhibited; apoptosis, induced; cell motility, inhibited; transcription, induced; transcription, altered; signaling pathway regulation; cell differentiation, induced; cell growth, induced; cell adhesion, altered | PMID 10867021; 15944157; 17210579; 19136702; 29352108; 31575661; 33303976; 33573023; 34034759; 34048499; 35790913; 35843311; 36289618; 36408842; 37298039; 8137421; 9312068

Protein: MAPK8 (mitogen-activated protein kinase 8)
Protein type: EC 2.7.11.24; KINASE; Kinase, protein; Protein kinase, CMGC; Protein kinase, Ser/Thr (non-receptor)
UniProt: P45983
